Transcription factor: HOXB4 (homeobox B4)
Species: Homo sapiens
Database: TRRUST v2
Content: regulatory links found by sentence-based text mining and checked by hand

Targets, direction not stated (1):
- PROM1 (prominin 1): PMID 15735039
